Mir410 (MGI:MGI:3619398)
GO-CAM causal activity model. Organism: Mus musculus.

Annotated activities:
- Mir410 acts causally upstream of or within cellular response to glucose stimulus [direct assay: PMID 20417623]
- Mir410 acts causally upstream of or within regulation of insulin secretion involved in cellular response to glucose stimulus [mutant phenotype: PMID 20417623]
- Mir410 acts causally upstream of or within long-term synaptic potentiation [expression pattern: PMID 25858512]
- Mir410 acts causally upstream of or within cellular response to mechanical stimulus [direct assay: PMID 25959411]
- Mir410 acts causally upstream of or within cellular response to leukemia inhibitory factor [expression pattern: PMID 20439489]